Reaction: 4-hydroxytryptamine (MNXM1100607) + A (MNXM35) + H2O (WATER) = AH2 (MNXM1105763) + O2 (MNXM735438) + tryptamine (MNXM806)
Not balanced or not checked.
Compounds:
- 4-hydroxytryptamine (MNXM1100607; chebi:139069), C10H13N2O, charge 1, SMILES [NH3+]CCC1=CNC2=CC=CC(O)=C12
- A (MNXM35; chebi:13193), H4*, charge 0, SMILES [H][*]([H])([H])[H]
- H2O (WATER; mnx:WATER), H2O, charge 0, SMILES [H]O[H]
- AH2 (MNXM1105763; chebi:17499), H4*, charge 0, SMILES [H][*]([H])([H])[H]
- O2 (MNXM735438; chebi:15379), O2, charge 0, SMILES O=O
- tryptamine (MNXM806; chebi:57887), C10H13N2, charge 1, SMILES [NH3+]CCC1=CNC2=CC=CC=C12

The same reaction in each source database:
- Rhea: tryptamine + AH2 + O2 = 4-hydroxytryptamine + A + H2O

Names: tryptamine 4-monooxygenase
EC numbers: 1.14.99.59 (tryptamine 4-monooxygenase)
Source identifiers: Rhea 15865
MetaNetX MNXR165764
